Organism: Rickettsia prowazekii (strain Madrid E)

Sub-pathway: menaquinol from 1,4-dihydroxy-2-naphthoate
Step 2 of 2: Ubiquinone/menaquinone biosynthesis C-methyltransferase UbiE, gene ubiE (RP680), UniProt Q9ZCP3, EC 2.1.1.163, 2.1.1.201
  a 2-demethylmenaquinol + S-adenosyl-L-methionine = a menaquinol + S-adenosyl-L-homocysteine + H(+) [RHEA:42640]
  a 2-methoxy-6-(all-trans-polyprenyl)benzene-1,4-diol + S-adenosyl-L-methionine = a 5-methoxy-2-methyl-3-(all-trans-polyprenyl)benzene-1,4-diol + S-adenosyl-L-homocysteine + H(+) [RHEA:28286]
  Function: Methyltransferase required for the conversion of demethylmenaquinol (DMKH2) to menaquinol (MKH2) and the conversion of 2-polyprenyl-6-methoxy-1,4-benzoquinol (DDMQH2) to 2-polyprenyl-3-methyl-6-methoxy-1,4-benzoquinol (DMQH2).
  Evidence for the pathway: by sequence model

Pathway: menaquinone biosynthesis (quinol/quinone metabolism) in Rickettsia prowazekii (strain Madrid E).
